Organism: Mycoplasmoides genitalium (strain ATCC 33530 / DSM 19775 / NCTC 10195 / G37) (Mycoplasma genitalium)

Member: Phosphate acyltransferase, gene plsX (MG368), UniProt Q49427, EC 2.3.1.274
  a fatty acyl-[ACP] + phosphate = an acyl phosphate + holo-[ACP] [RHEA:42292]
  Location: Cytoplasm
  Evidence for the pathway: by sequence model
Member: Glycerol-3-phosphate acyltransferase, gene plsY (MG247), UniProt P47489, EC 2.3.1.275
  an acyl phosphate + sn-glycerol 3-phosphate = a 1-acyl-sn-glycero-3-phosphate + phosphate [RHEA:34075]
  Location: Cell membrane; Multi-pass membrane protein
  Evidence for the pathway: by sequence model

Pathway: phospholipid metabolism (lipid metabolism) in Mycoplasmoides genitalium (strain ATCC 33530 / DSM 19775 / NCTC 10195 / G37) (Mycoplasma genitalium).
